Pathway figure: Complement activation pathways
Paper: Complement activation in progressive renal disease. Amy Fearn, et al. World J Nephrol. 2015 Feb 6;4(1):31-40. PMC4317626, F1
Automatic matches of the figure's words to Homo sapiens gene names (unchecked): C2, CD46, C5, CD59

Caption: Complement activation pathways. Complement activation is triggered via activation of either the alternative, classical or lectin pathways, all three of which converge to cleave central component C3. Briefly, activation of the alternative pathway occurs following the spontaneous hydrolysis of C3 to C3(H2O). C3(H2O) binds factor B (FB) to form C3bB which is then cleaved by FD leaving the C3bBb complex. C3bBb is stabilised by properdin to form the alternative pathway C3 convertase. C3 is subsequently cleaved to C3a and C3b to form the C5 convertase C3BbC3b. Activation of the classical complement pathway occurs when immunoglobulin-bound antigens bind to and activate the C1 complex (consisting of C1qr2s2). Activated C1qr2s2 cleaves C4 to C4a and C4b. C4b becomes membrane-bound and binds to pro-enzyme C2, which is then cleaved to C2a and C2b fragments by C1s. C2a remains bound to C4b, forming the classical C3 convertase C4b2a. C3 is cleaved to C3a and C3b to form the C5 convertase C4b2aC3b. The lectin complement pathway is homologous to the classical pathway, with the exception that it is activated by the binding of lectin to microbial cell surface carbohydrates (mannose). Surface-bound lectin activates MBL-associated serine proteases (MASPs), which directly activate C3 and directly cleave C2 and C4. Activation of the terminal complement pathway occurs when the alternative and classical C5 convertases C3bBbC3b or C4b2aC3b cleave C5 in to C5a and C5b. C5b binds to C6 and C7, forming C5b67, which associates with an adjacent membrane. C5b67 then binds to C8 and multiple C9 molecules forming the transmembrane pore C5b-9, also known as the MAC. 1Denotes the anaphylatoxins C3a and C5a. Orange boxes highlight regulatory complement proteins. MBL: Mannose-binding lectin; MAC: Membrane attack complex; DAF: Decay accelerating factor; MCP: Membrane cofactor protein.
